A drug

Properties
  Formula: C14H15F2N3O2
  Exact mass: 295.1132
  Mol weight: 295.28

Efficacy
  Autoimmune disease treatment, Serine/threonine kinase inhibitor

Targets
  RIPK1

Pathways of the targets
  NF-kappa B signaling pathway (hsa04064)
  Apoptosis (hsa04210)
  Necroptosis (hsa04217)
  Toll-like receptor signaling pathway (hsa04620)

The drug described above: Oditrasertib (USAN/INN)
KEGG drug D12940

Classification
  Target-based classification of drugs > Protein kinases > Serine/threonine kinases > TKL group > RIPK1

Comment
  Treatment of amyotrophic lateral sclerosis (ALS) and multiple sclerosis (MS)

Cross-references
  CAS: 2252271-93-3
  PubChem: 497621353
